Organism: Alteromonas mediterranea (strain DSM 17117 / CIP 110805 / LMG 28347 / Deep ecotype)

Member: 7-cyano-7-deazaguanine synthase, gene queC (MADE_1006680), UniProt B4RTX3, EC 6.3.4.20
  7-carboxy-7-carbaguanine + NH4(+) + 2 ATP => 7-cyano-7-carbaguanine + 2 AMP + 2 diphosphate + 2 H(+) [RHEA:27982]
  7-carboxy-7-carbaguanine + ATP + H(+) => 7-carboxyadenylyl-7-carbaguanine + diphosphate [RHEA:85175]
  7-carboxyadenylyl-7-carbaguanine + NH4(+) => 7-amido-7-carbaguanine + AMP + 2 H(+) [RHEA:85179]
  7-amido-7-carbaguanine + ATP => 7-iminomethyladenylyl-7-carbaguanine + diphosphate [RHEA:85183]
  7-iminomethyladenylyl-7-carbaguanine => 7-cyano-7-carbaguanine + AMP + H(+) [RHEA:85187]
  Cofactors: Zn(2+)
  Function: Catalyzes the ATP-dependent conversion of 7-carboxy-7-deazaguanine (CDG) to 7-cyano-7-deazaguanine (preQ(0)).
  Evidence for the pathway: by sequence model

Pathway: 7-cyano-7-deazaguanine biosynthesis (purine metabolism) in Alteromonas mediterranea (strain DSM 17117 / CIP 110805 / LMG 28347 / Deep ecotype).
